# stage V sporulation protein AD
KEGG ortholog K06406
Symbol: spoVAD

Functional classification
  KEGG Orthology (KO) > Not Included in Pathway or Brite > Unclassified: signaling and cellular processes > Cell growth

Genes in model organisms
  Bacillus subtilis subsp. subtilis 168: spoVAD

References
  Li Y et al. Role of a SpoVA protein in dipicolinic acid uptake into developing spores of Bacillus subtilis. J Bacteriol 194:1875-84 (2012) PMID:22328679
